# NAA10 (N-alpha-acetyltransferase 10, NatA catalytic subunit)

Organism: Homo sapiens
Source: iPTMnet

Substrates (acetylation sites) (1):
- NAA10 (N-alpha-acetyltransferase 10, NatA catalytic subunit): K136 (UniProt); PMID 27708256
